two-component system, NtrC family, sensor histidine kinase KinB
KEGG ortholog K11383
Symbol: kinB
EC: 2.7.13.3

[Pathways]
- Two-component system (map02020)

[Genes in model organisms]
- Pseudomonas aeruginosa PAO1: PA5484
